Wdr12: innate immunity interactions
Curated in InnateDB. Organism: Mus musculus.

- Wdr12 interacts with Ppp2ca (physical association). pull down, fibroblast, embryonic fibroblast cell line, PMID 17163575